trans-9-carboxynon-2-enoyl-coa (cpd16604) in ModelSEED biochemistry

Formed in:
- FAD + 9-carboxynonanoyl-coa <=> FADH2 + trans-9-carboxynon-2-enoyl-coa (rxn12253)
Consumed in:
- H2O + trans-9-carboxynon-2-enoyl-coa <=> 9-carboxy-3-hydroxynonanoyl-coa (rxn12250)